Reaction: 2-Oxoglutarate + N6-Acetyl-LL-2,6-diaminoheptanedioate <-> L-Glutamate + N-Acetyl-L-2-amino-6-oxopimelate (SABIO-RK)
Pathways: Biosynthesis of amino acids; Biosynthesis of secondary metabolites; Lysine biosynthesis; Lysine degradation; Metabolic pathways
KEGG Reaction: R04467